Oxilofrine (INN)
KEGG drug D08314
Also called: 4-Hydroxyephedrine

[Properties]
  Formula: C10H15NO2
  Exact mass: 181.1103
  Mol weight: 181.23

[Efficacy]
  Antihypotensive, Sympathomimetic

[Cross-references]
  CAS: 365-26-4
  PubChem: 96025001
  LigandBox: D08314
